Mechanism of necroptosis leads to airflow limitation in COPD
Role of necroptosis in airflow limitation in chronic obstructive pulmonary disease: focus on small-airway disease and emphysema. Chanjing Liu, et al. Cell Death Discov. 2022;8:363. PMC9381515, F3

A Lung parenchymal epithelial cells undergo necroptosis due to direct exposure to toxic gases and particles (e.g. cigarette smoke). Excessive DAMPs are released and linked to PRRs on neighbouring macrophages after plasma membrane rupture, leading to pro-inflammatory cytokine production through multiple pathways and consequently causing inflammation and tissue remodelling in the lung parenchyma. In addition, the impaired ability of macrophages to phagocytose apoptotic epithelial cells in COPD and the slower clearance of necroptosis cells by macrophages can cause inadequate phagocytosis of dead cells, which triggers inflammation. B Epithelial cell membrane receptors bind to the corresponding ligands (e.g. TNF-α) and send signals to cause RIPK1 activation, followed by RIPK3 recruitment and phosphorylation. Mitochondrial ROS contributes to RIPK1 autophosphorylation, but the production is dependent on RIPK3. RIPK3 can also mediate MLKL phosphorylation, causing MLKL oligomerisation and translocation to the plasma membrane for forming plasma membrane pores and therefore releasing excessive DAMPs (including HMGB1 and ATP) to the extracellular environment. HMGB1 activates RAGE receptors on macrophages and promotes pro–IL-1β production via the MAPK/NF-κB pathway. Pro–IL-1β is cleaved by ATP-induced pathway products to form IL-1β. In addition, HMGB1 interacts with RAGE on the surface of macrophages and PS on the surface of apoptotic cells to participate in the inhibition of the macrophage uptake of apoptotic epithelial cells. ATP adenosine 5′-triphosphate, DAMPs damage-associated molecular patterns, HMGB1 high-mobility group box-1, IL interleukin, MAPK mitogen-activated protein kinase, MitoROS mitochondrial reactive oxygen species, MLKL mixed-lineage kinase domain-like, NF-κB nuclear factor kappa-B, P phosphorylates, PRRs pattern recognition receptors, PS phosphatidylserine, RAGE receptor for advanced glycation end-products, RIPK receptor-interacting protein kinase, TNF tumour necrosis factor.

Automatic matches of the figure's words to Homo sapiens gene names (unchecked): HMGB1, RIPK3, MLKL
